One subsystem of Human-GEM, a genome-scale metabolic model of Homo sapiens: 112 reactions and 7 genes.

reaction | equation | compartment | EC | gene rule | PMID
carnitine O-acetyltransferase (O-butanoylcarnitine) | CoA + O-butanoylcarnitine <=> butyryl-CoA + L-carnitine | mitochondria | 2.3.1.7 | CRAT | 12133002, 4475632, 5810070
transport of L-carnitine (cytosol to mitochondria) and O-butanoylcarnitine (mitochondria to cytosol) | L-carnitine [cytosol] + O-butanoylcarnitine [mitochondria] <=> L-carnitine [mitochondria] + O-butanoylcarnitine [cytosol] | several | - | SLC25A20 | 14598172, 18406340, 6361812, 8132483, 1735445, 1988962, 2351134, 2355017, 7892212
transport of L-carnitine (mitochondria to cytosol) and L-octanoylcarnitine (cytosol to mitochondria) | L-carnitine [mitochondria] + L-octanoylcarnitine [cytosol] <=> L-carnitine [cytosol] + L-octanoylcarnitine [mitochondria] | several | - | SLC25A20 | 14598172, 18406340, 6361812, 8132483, 1735445, 1988962, 2351134, 2355017, 7892212
transport of L-carnitine (cytosol to mitochondria) and O-propanoylcarnitine (mitochondria to cytosol) | L-carnitine [cytosol] + O-propanoylcarnitine [mitochondria] <=> L-carnitine [mitochondria] + O-propanoylcarnitine [cytosol] | several | - | SLC25A20 | 14598172, 18406340, 6361812, 8132483, 1735445, 1988962, 2351134, 2355017, 7892212
Octanoyl-CoA:L-carnitine O-octanoyltransferase | CoA + L-octanoylcarnitine <=> L-carnitine + octanoyl-CoA | mitochondria | 2.3.1.137 | CROT | 1735445, 1988962, 2355017, 6361812, 7892212
transport of L-carnitine (mitochondria to cytosol) and O-acetylcarnitine (cytosol to mitochondria) | L-carnitine [mitochondria] + O-acetylcarnitine [cytosol] => L-carnitine [cytosol] + O-acetylcarnitine [mitochondria] | several | - | SLC25A20 | 14598172, 18406340, 6361812, 8132483, 1735445, 1988962, 2351134, 2355017, 7892212
transport of dodecanoylcarnitine (mitochondria to cytosol) and L-carnitine (cytosol to mitochondria) | dodecanoylcarnitine [mitochondria] + L-carnitine [cytosol] <=> dodecanoylcarnitine [cytosol] + L-carnitine [mitochondria] | several | - | SLC25A20 or SLC22A4 | -
Acetyl-CoA:carnitine O-acetyltransferase | CoA + O-acetylcarnitine <=> acetyl-CoA + L-carnitine | mitochondria | 2.3.1.7 | CRAT | 14598172, 2351134, 6361812, 8132483
carnitine O-acetyltransferase (O-propanoylcarnitine) | CoA + O-propanoylcarnitine <=> L-carnitine + propanoyl-CoA | mitochondria | 2.3.1.7 | CRAT | 12133002, 4475632, 5810070
transport of L-carnitine (mitochondria to cytosol) and malonyl-carnitine (cytosol to mitochondria) | L-carnitine [mitochondria] + malonyl-carnitine [cytosol] => L-carnitine [cytosol] + malonyl-carnitine [mitochondria] | several | - | SLC22A1 or SLC25A20 or SLC22A4 | 14598172, 18406340, 6361812, 8132483, 1735445, 1988962, 2351134, 2355017, 7892212
transport of L-carnitine (cytosol to mitochondria) and tridecanoylcarnitine (mitochondria to cytosol) | L-carnitine [cytosol] + tridecanoylcarnitine [mitochondria] <=> L-carnitine [mitochondria] + tridecanoylcarnitine [cytosol] | several | - | SLC25A20 or SLC22A4 | -
palmitoyl-CoA:L-carnitine O-palmitoyltransferase | CoA + malonyl-carnitine <=> L-carnitine + malonyl-CoA | mitochondria | 2.3.1.7 | CRAT or CPT2 | 1735445, 1988962, 2355017, 6361812, 7892212
carnitine O-acetyltransferase (dodecanoylcarnitine) | CoA + dodecanoylcarnitine <=> lauroyl-CoA + L-carnitine | mitochondria | 2.3.1.7 | CRAT or CPT2 | -
carnitine O-acetyltransferase (tridecanoylcarnitine) | CoA + tridecanoylcarnitine <=> L-carnitine + tridecanoyl-CoA | mitochondria | 2.3.1.7 | CRAT or CPT2 | -
transport of L-carnitine (cytosol to mitochondria) and tetradecanoylcarnitine (mitochondria to cytosol) | L-carnitine [cytosol] + tetradecanoylcarnitine [mitochondria] <=> L-carnitine [mitochondria] + tetradecanoylcarnitine [cytosol] | several | - | SLC22A1 or SLC25A20 or SLC22A4 | -
carnitine O-acetyltransferase (tetradecanoylcarnitine) | CoA + tetradecanoylcarnitine <=> L-carnitine + myristoyl-CoA | mitochondria | 2.3.1.7 | CRAT or CPT2 | -
transport of L-carnitine (cytosol to mitochondria) and tetradecenoylcarnitine(5) (mitochondria to cytosol) | L-carnitine [cytosol] + tetradecenoylcarnitine(5) [mitochondria] <=> L-carnitine [mitochondria] + tetradecenoylcarnitine(5) [cytosol] | several | - | SLC22A1 or SLC25A20 or SLC22A4 | -
carnitine O-acetyltransferase ((9E)-tetradecenoyl-CoA) | (9E)-tetradecenoyl-CoA + L-carnitine <=> CoA + tetradecenoylcarnitine(5) | mitochondria | 2.3.1.7 | CRAT or CPT2 | -
transport of L-carnitine (cytosol to mitochondria) and tetradecenoylcarnitine(7) (mitochondria to cytosol) | L-carnitine [cytosol] + tetradecenoylcarnitine(7) [mitochondria] <=> L-carnitine [mitochondria] + tetradecenoylcarnitine(7) [cytosol] | several | - | SLC22A1 or SLC25A20 or SLC22A4 | -
carnitine O-acetyltransferase ((7Z)-tetradecenoyl-CoA) | (7Z)-tetradecenoyl-CoA + L-carnitine <=> CoA + tetradecenoylcarnitine(7) | mitochondria | 2.3.1.7 | CRAT or CPT2 | -
transport of L-carnitine (cytosol to mitochondria) and tetradecenoylcarnitine(9) (mitochondria to cytosol) | L-carnitine [cytosol] + tetradecenoylcarnitine(9) [mitochondria] <=> L-carnitine [mitochondria] + tetradecenoylcarnitine(9) [cytosol] | several | - | SLC22A1 or SLC25A20 or SLC22A4 | -
carnitine O-acetyltransferase (5-tetradecenoyl-CoA) | 5-tetradecenoyl-CoA + L-carnitine <=> CoA + tetradecenoylcarnitine(9) | mitochondria | 2.3.1.7 | CRAT or CPT2 | -
transport of L-carnitine (cytosol to mitochondria) and pentadecanoylcarnitine (mitochondria to cytosol) | L-carnitine [cytosol] + pentadecanoylcarnitine [mitochondria] <=> L-carnitine [mitochondria] + pentadecanoylcarnitine [cytosol] | several | - | SLC22A1 or SLC25A20 or SLC22A4 | -
carnitine O-acetyltransferase (pentadecanoylcarnitine) | CoA + pentadecanoylcarnitine <=> L-carnitine + pentadecanoyl-CoA | mitochondria | 2.3.1.7 | CRAT or CPT2 | -
transport of L-carnitine (cytosol to mitochondria) and L-palmitoylcarnitine (mitochondria to cytosol) | L-carnitine [cytosol] + L-palmitoylcarnitine [mitochondria] <=> L-carnitine [mitochondria] + L-palmitoylcarnitine [cytosol] | several | - | SLC22A1 or SLC25A20 or SLC22A4 | 14598172, 18406340, 6361812, 8132483, 1735445, 1988962, 2351134, 2355017, 7892212, 9399886, 10215651, 15107849, 16729965
palmitoyl-CoA:L-carnitine O-palmitoyltransferase | CoA + L-palmitoylcarnitine <=> L-carnitine + palmitoyl-CoA | mitochondria | 2.3.1.7 | CPT2 | 1735445, 1988962, 2355017, 6361812, 7892212, 7711730
transport of hexadecenoylcarnitine(9) (mitochondria to cytosol) and L-carnitine (cytosol to mitochondria) | hexadecenoylcarnitine(9) [mitochondria] + L-carnitine [cytosol] <=> hexadecenoylcarnitine(9) [cytosol] + L-carnitine [mitochondria] | several | - | SLC22A1 or SLC25A20 or SLC22A4 | -
carnitine O-acetyltransferase (7-hexadecenoyl-CoA) | 7-hexadecenoyl-CoA + L-carnitine <=> CoA + hexadecenoylcarnitine(9) | mitochondria | 2.3.1.7 | CPT2 | -
transport of L-carnitine (cytosol to mitochondria) and palmitoleoyl-carnitine (mitochondria to cytosol) | L-carnitine [cytosol] + palmitoleoyl-carnitine [mitochondria] <=> L-carnitine [mitochondria] + palmitoleoyl-carnitine [cytosol] | several | - | SLC22A1 or SLC25A20 or SLC22A4 | 14598172, 18406340, 6361812, 8132483, 1735445, 1988962, 2351134, 2355017, 7892212
palmitoyl-CoA:L-carnitine O-palmitoyltransferase | CoA + palmitoleoyl-carnitine <=> L-carnitine + palmitoleoyl-CoA | mitochondria | 2.3.1.7 | CPT2 | 1735445, 1988962, 2355017, 6361812, 7892212
transport of heptadecanoylcarnitine (mitochondria to cytosol) and L-carnitine (cytosol to mitochondria) | heptadecanoylcarnitine [mitochondria] + L-carnitine [cytosol] <=> heptadecanoylcarnitine [cytosol] + L-carnitine [mitochondria] | several | - | SLC25A20 or SLC22A4 | -
carnitine O-acetyltransferase (heptadecanoylcarnitine) | CoA + heptadecanoylcarnitine <=> heptadecanoyl-CoA + L-carnitine | mitochondria | 2.3.1.7 | CPT2 | -
transport of heptadecenoylcarnitine(7) (mitochondria to cytosol) and L-carnitine (cytosol to mitochondria) | heptadecenoylcarnitine(7) [mitochondria] + L-carnitine [cytosol] <=> heptadecenoylcarnitine(7) [cytosol] + L-carnitine [mitochondria] | several | - | SLC22A1 or SLC25A20 or SLC22A4 | -
carnitine O-acetyltransferase ((10Z)-heptadecenoyl-CoA) | (10Z)-heptadecenoyl-CoA + L-carnitine <=> CoA + heptadecenoylcarnitine(7) | mitochondria | 2.3.1.7 | CPT2 | -
transport of heptadecenoylcarnitine(8) (mitochondria to cytosol) and L-carnitine (cytosol to mitochondria) | heptadecenoylcarnitine(8) [mitochondria] + L-carnitine [cytosol] <=> heptadecenoylcarnitine(8) [cytosol] + L-carnitine [mitochondria] | several | - | SLC22A1 or SLC25A20 or SLC22A4 | -
carnitine O-acetyltransferase (9-heptadecenoyl-CoA) | 9-heptadecenoyl-CoA + L-carnitine <=> CoA + heptadecenoylcarnitine(8) | mitochondria | 2.3.1.7 | CPT2 | -
transport of L-carnitine (cytosol to mitochondria) and stearoylcarnitine (mitochondria to cytosol) | L-carnitine [cytosol] + stearoylcarnitine [mitochondria] <=> L-carnitine [mitochondria] + stearoylcarnitine [cytosol] | several | - | SLC25A20 or SLC22A4 | 10215651, 15107849, 16729965
carnitine O-acetyltransferase (stearoylcarnitine) | CoA + stearoylcarnitine <=> L-carnitine + stearoyl-CoA | mitochondria | 2.3.1.7 | CPT2 | -
transport of L-carnitine (cytosol to mitochondria) and octadecenoylcarnitine(5) (mitochondria to cytosol) | L-carnitine [cytosol] + octadecenoylcarnitine(5) [mitochondria] <=> L-carnitine [mitochondria] + octadecenoylcarnitine(5) [cytosol] | several | - | SLC22A1 or SLC25A20 or SLC22A4 | -
carnitine O-acetyltransferase ((13Z)-octadecenoyl-CoA) | (13Z)-octadecenoyl-CoA + L-carnitine <=> CoA + octadecenoylcarnitine(5) | mitochondria | 2.3.1.7 | CPT2 | -
transport of (11Z)-octadecenoylcarnitine (mitochondria to cytosol) and L-carnitine (cytosol to mitochondria) | L-carnitine [cytosol] + (11Z)-octadecenoylcarnitine [mitochondria] <=> L-carnitine [mitochondria] + (11Z)-octadecenoylcarnitine [cytosol] | several | - | SLC22A1 or SLC25A20 or SLC22A4 | -
carnitine O-acetyltransferase (octadecenoylcarnitine(7)) | CoA + (11Z)-octadecenoylcarnitine <=> cis-vaccenoyl-CoA + L-carnitine | mitochondria | 2.3.1.7 | CPT2 | -
transport of L-carnitine (cytosol to mitochondria) and L-oleoylcarnitine (mitochondria to cytosol) | L-carnitine [cytosol] + L-oleoylcarnitine [mitochondria] <=> L-carnitine [mitochondria] + L-oleoylcarnitine [cytosol] | several | - | SLC22A1 or SLC25A20 or SLC22A4 | 14598172, 18406340, 6361812, 8132483, 1735445, 1988962, 2351134, 2355017, 7892212
carnitine O-acetyltransferase (L-oleoylcarnitine) | CoA + L-oleoylcarnitine <=> L-carnitine + oleoyl-CoA | mitochondria | 2.3.1.7 | CPT2 | 1735445, 1988962, 2355017, 6361812, 7892212
transport of (9E)-octadecenoylcarnitine (cytosol to mitochondria) and L-carnitine (mitochondria to cytosol) | (9E)-octadecenoylcarnitine [cytosol] + L-carnitine [mitochondria] <=> (9E)-octadecenoylcarnitine [mitochondria] + L-carnitine [cytosol] | several | - | SLC22A1 or SLC25A20 or SLC22A4 | -
carnitine O-acetyltransferase ((9E)-octadecenoyl-CoA) | (9E)-octadecenoyl-CoA + L-carnitine <=> (9E)-octadecenoylcarnitine + CoA | mitochondria | 2.3.1.7 | CPT2 | -
transport of (7Z)-octadecenoylcarnitine (mitochondria to cytosol) and L-carnitine (cytosol to mitochondria) | L-carnitine [cytosol] + (7Z)-octadecenoylcarnitine [mitochondria] <=> L-carnitine [mitochondria] + (7Z)-octadecenoylcarnitine [cytosol] | several | - | SLC22A1 or SLC25A20 or SLC22A4 | -
carnitine O-acetyltransferase ((7Z)-octadecenoyl-CoA) | (7Z)-octadecenoyl-CoA + L-carnitine <=> CoA + (7Z)-octadecenoylcarnitine | mitochondria | 2.3.1.7 | CPT2 | -
transport of (6Z,9Z)-octadecadienoylcarnitine (cytosol to mitochondria) and L-carnitine (mitochondria to cytosol) | (6Z,9Z)-octadecadienoylcarnitine [cytosol] + L-carnitine [mitochondria] <=> (6Z,9Z)-octadecadienoylcarnitine [mitochondria] + L-carnitine [cytosol] | several | - | SLC22A1 or SLC25A20 or SLC22A4 | -
carnitine O-acetyltransferase ((6Z,9Z)-octadecadienoyl-CoA) | (6Z,9Z)-octadecadienoyl-CoA + L-carnitine <=> (6Z,9Z)-octadecadienoylcarnitine + CoA | mitochondria | 2.3.1.7 | CPT2 | -
transport of L-carnitine (cytosol to mitochondria) and nonadecanoylcarnitine (mitochondria to cytosol) | L-carnitine [cytosol] + nonadecanoylcarnitine [mitochondria] <=> L-carnitine [mitochondria] + nonadecanoylcarnitine [cytosol] | several | - | SLC25A20 or SLC22A4 | -
carnitine O-acetyltransferase (nonadecanoylcarnitine) | CoA + nonadecanoylcarnitine <=> L-carnitine + nonadecanoyl-CoA | mitochondria | 2.3.1.7 | CPT2 | -
transport of eicosanoylcarnitine (mitochondria to cytosol) and L-carnitine (cytosol to mitochondria) | eicosanoylcarnitine [mitochondria] + L-carnitine [cytosol] <=> eicosanoylcarnitine [cytosol] + L-carnitine [mitochondria] | several | - | SLC22A1 or SLC25A20 or SLC22A4 | -
carnitine O-acetyltransferase (eicosanoylcarnitine) | CoA + eicosanoylcarnitine <=> eicosanoyl-CoA + L-carnitine | mitochondria | 2.3.1.7 | CPT2 | -
transport of eicosenoylcarnitine(7) (mitochondria to cytosol) and L-carnitine (cytosol to mitochondria) | eicosenoylcarnitine(7) [mitochondria] + L-carnitine [cytosol] <=> eicosenoylcarnitine(7) [cytosol] + L-carnitine [mitochondria] | several | - | SLC22A1 or SLC25A20 or SLC22A4 | -
carnitine O-acetyltransferase ((13Z)-eicosenoyl-CoA) | (13Z)-eicosenoyl-CoA + L-carnitine <=> CoA + eicosenoylcarnitine(7) | mitochondria | 2.3.1.7 | CPT2 | -
transport of eicosenoylcarnitine(9) (mitochondria to cytosol) and L-carnitine (cytosol to mitochondria) | eicosenoylcarnitine(9) [mitochondria] + L-carnitine [cytosol] <=> eicosenoylcarnitine(9) [cytosol] + L-carnitine [mitochondria] | several | - | SLC22A1 or SLC25A20 or SLC22A4 | -
carnitine O-acetyltransferase ((11Z)-eicosenoyl-CoA) | (11Z)-eicosenoyl-CoA + L-carnitine <=> CoA + eicosenoylcarnitine(9) | mitochondria | 2.3.1.7 | CPT2 | -
transport of eicosenoylcarnitine(11) (mitochondria to cytosol) and L-carnitine (cytosol to mitochondria) | eicosenoylcarnitine(11) [mitochondria] + L-carnitine [cytosol] <=> eicosenoylcarnitine(11) [cytosol] + L-carnitine [mitochondria] | several | - | SLC22A1 or SLC25A20 or SLC22A4 | -
carnitine O-acetyltransferase (9-eicosenoyl-CoA) | 9-eicosenoyl-CoA + L-carnitine <=> CoA + eicosenoylcarnitine(11) | mitochondria | 2.3.1.7 | CPT2 | -
transport of (8Z,11Z)-eicosadienoylcarnitine (cytosol to mitochondria) and L-carnitine (mitochondria to cytosol) | (8Z,11Z)-eicosadienoylcarnitine [cytosol] + L-carnitine [mitochondria] <=> (8Z,11Z)-eicosadienoylcarnitine [mitochondria] + L-carnitine [cytosol] | several | - | SLC22A1 or SLC25A20 or SLC22A4 | -
carnitine O-acetyltransferase ((8Z,11Z)-eicosadienoyl-CoA) | (8Z,11Z)-eicosadienoyl-CoA + L-carnitine <=> (8Z,11Z)-eicosadienoylcarnitine + CoA | mitochondria | 2.3.1.7 | CPT2 | -
transport of (5Z,8Z,11Z)-eicosatrienoylcarnitine (cytosol to mitochondria) and L-carnitine (mitochondria to cytosol) | (5Z,8Z,11Z)-eicosatrienoylcarnitine [cytosol] + L-carnitine [mitochondria] <=> (5Z,8Z,11Z)-eicosatrienoylcarnitine [mitochondria] + L-carnitine [cytosol] | several | - | SLC22A1 or SLC25A20 or SLC22A4 | -
carnitine O-acetyltransferase ((5Z,8Z,11Z)-eicosatrienoyl-CoA) | (5Z,8Z,11Z)-eicosatrienoyl-CoA + L-carnitine <=> (5Z,8Z,11Z)-eicosatrienoylcarnitine + CoA | mitochondria | 2.3.1.7 | CPT2 | -
transport of heneicosanoylcarnitine (mitochondria to cytosol) and L-carnitine (cytosol to mitochondria) | heneicosanoylcarnitine [mitochondria] + L-carnitine [cytosol] <=> heneicosanoylcarnitine [cytosol] + L-carnitine [mitochondria] | several | - | SLC22A1 or SLC25A20 or SLC22A4 | -
carnitine O-acetyltransferase (heneicosanoylcarnitine) | CoA + heneicosanoylcarnitine <=> heneicosanoyl-CoA + L-carnitine | mitochondria | 2.3.1.7 | CPT2 | -
transport of docosanoylcarnitine (mitochondria to cytosol) and L-carnitine (cytosol to mitochondria) | docosanoylcarnitine [mitochondria] + L-carnitine [cytosol] <=> docosanoylcarnitine [cytosol] + L-carnitine [mitochondria] | several | - | SLC22A1 or SLC25A20 or SLC22A4 | -
carnitine O-acetyltransferase (docosanoylcarnitine) | CoA + docosanoylcarnitine <=> docosanoyl-CoA + L-carnitine | mitochondria | 2.3.1.7 | CPT2 | -
transport of docosenoylcarnitine (mitochondria to cytosol) and L-carnitine (cytosol to mitochondria) | docosenoylcarnitine [mitochondria] + L-carnitine [cytosol] <=> docosenoylcarnitine [cytosol] + L-carnitine [mitochondria] | several | - | SLC22A1 or SLC25A20 or SLC22A4 | -
carnitine O-acetyltransferase ((13Z)-docosenoyl-CoA) | (13Z)-docosenoyl-CoA + L-carnitine <=> CoA + docosenoylcarnitine | mitochondria | 2.3.1.7 | CPT2 | -
transport of docosenoylcarnitine(11) (mitochondria to cytosol) and L-carnitine (cytosol to mitochondria) | docosenoylcarnitine(11) [mitochondria] + L-carnitine [cytosol] <=> docosenoylcarnitine(11) [cytosol] + L-carnitine [mitochondria] | several | - | SLC22A1 or SLC25A20 or SLC22A4 | -
carnitine O-acetyltransferase ((11Z)-docosenoyl-CoA) | (11Z)-docosenoyl-CoA + L-carnitine <=> CoA + docosenoylcarnitine(11) | mitochondria | 2.3.1.7 | CPT2 | -
transport of L-carnitine (cytosol to mitochondria) and octadecatrienoylcarnitine (mitochondria to cytosol) | L-carnitine [cytosol] + octadecatrienoylcarnitine [mitochondria] <=> L-carnitine [mitochondria] + octadecatrienoylcarnitine [cytosol] | several | - | SLC22A1 or SLC25A20 or SLC22A4 | -
carnitine O-acetyltransferase (octadecatrienoylcarnitine) | CoA + octadecatrienoylcarnitine <=> L-carnitine + linolenoyl-CoA | mitochondria | 2.3.1.7 | CPT2 | -
transport of (6Z,9Z,12Z,15Z)-octadecatetraenoylcarnitine (cytosol to mitochondria) and L-carnitine (mitochondria to cytosol) | (6Z,9Z,12Z,15Z)-octadecatetraenoylcarnitine [cytosol] + L-carnitine [mitochondria] <=> (6Z,9Z,12Z,15Z)-octadecatetraenoylcarnitine [mitochondria] + L-carnitine [cytosol] | several | - | SLC22A9 or SLC22A1 or SLC25A20 or SLC22A4 | -
carnitine O-acetyltransferase ((6Z,9Z,12Z,15Z)-octadecatetraenoyl-CoA) | (6Z,9Z,12Z,15Z)-octadecatetraenoyl-CoA + L-carnitine <=> (6Z,9Z,12Z,15Z)-octadecatetraenoylcarnitine + CoA | mitochondria | 2.3.1.7 | CPT2 | -
transport of (8Z,11Z,14Z,17Z)-eicosatetraenoylcarnitine (cytosol to mitochondria) and L-carnitine (mitochondria to cytosol) | (8Z,11Z,14Z,17Z)-eicosatetraenoylcarnitine [cytosol] + L-carnitine [mitochondria] <=> (8Z,11Z,14Z,17Z)-eicosatetraenoylcarnitine [mitochondria] + L-carnitine [cytosol] | several | - | SLC22A1 or SLC25A20 or SLC22A4 | -
carnitine O-acetyltransferase ((8Z,11Z,14Z,17Z)-eicosatetraenoyl-CoA) | (8Z,11Z,14Z,17Z)-eicosatetraenoyl-CoA + L-carnitine <=> (8Z,11Z,14Z,17Z)-eicosatetraenoylcarnitine + CoA | mitochondria | 2.3.1.7 | CPT2 | -
transport of (5Z,8Z,11Z,14Z,17Z)-eicosapentaenoylcarnitine (cytosol to mitochondria) and L-carnitine (mitochondria to cytosol) | (5Z,8Z,11Z,14Z,17Z)-eicosapentaenoylcarnitine [cytosol] + L-carnitine [mitochondria] <=> (5Z,8Z,11Z,14Z,17Z)-eicosapentaenoylcarnitine [mitochondria] + L-carnitine [cytosol] | several | - | SLC22A1 or SLC25A20 or SLC22A4 | -
carnitine O-acetyltransferase ((5Z,8Z,11Z,14Z,17Z)-eicosapentaenoyl-CoA) | (5Z,8Z,11Z,14Z,17Z)-eicosapentaenoyl-CoA + L-carnitine <=> (5Z,8Z,11Z,14Z,17Z)-eicosapentaenoylcarnitine + CoA | mitochondria | 2.3.1.7 | CPT2 | -
transport of (7Z,10Z,13Z,16Z,19Z)-docosapentaenoylcarnitine (cytosol to mitochondria) and L-carnitine (mitochondria to cytosol) | (7Z,10Z,13Z,16Z,19Z)-docosapentaenoylcarnitine [cytosol] + L-carnitine [mitochondria] <=> (7Z,10Z,13Z,16Z,19Z)-docosapentaenoylcarnitine [mitochondria] + L-carnitine [cytosol] | several | - | SLC22A1 or SLC25A20 or SLC22A4 | -
carnitine O-acetyltransferase ((7Z,10Z,13Z,16Z,19Z)-docosapentaenoyl-CoA) | (7Z,10Z,13Z,16Z,19Z)-docosapentaenoyl-CoA + L-carnitine <=> (7Z,10Z,13Z,16Z,19Z)-docosapentaenoylcarnitine + CoA | mitochondria | 2.3.1.7 | CPT2 | -
transport of docosahexaenoylcarnitine (mitochondria to cytosol) and L-carnitine (cytosol to mitochondria) | docosahexaenoylcarnitine [mitochondria] + L-carnitine [cytosol] <=> docosahexaenoylcarnitine [cytosol] + L-carnitine [mitochondria] | several | - | SLC22A1 or SLC25A20 or SLC22A4 | -
carnitine O-acetyltransferase ((4Z,7Z,10Z,13Z,16Z,19Z)-docosahexaenoyl-CoA) | (4Z,7Z,10Z,13Z,16Z,19Z)-docosahexaenoyl-CoA + L-carnitine <=> CoA + docosahexaenoylcarnitine | mitochondria | 2.3.1.7 | CPT2 | -
transport of (11Z,14Z,17Z)-eicosatrienoylcarnitine (cytosol to mitochondria) and L-carnitine (mitochondria to cytosol) | (11Z,14Z,17Z)-eicosatrienoylcarnitine [cytosol] + L-carnitine [mitochondria] <=> (11Z,14Z,17Z)-eicosatrienoylcarnitine [mitochondria] + L-carnitine [cytosol] | several | - | SLC25A20 or SLC22A4 | 10215651, 15107849, 16729965
carnitine O-acetyltransferase ((11Z,14Z,17Z)-eicosatrienoyl-CoA) | (11Z,14Z,17Z)-eicosatrienoyl-CoA + L-carnitine <=> (11Z,14Z,17Z)-eicosatrienoylcarnitine + CoA | mitochondria | 2.3.1.7 | CPT2 | -
transport of 13,16,19-docosatrienoylcarnitine (cytosol to mitochondria) and L-carnitine (mitochondria to cytosol) | 13,16,19-docosatrienoylcarnitine [cytosol] + L-carnitine [mitochondria] <=> 13,16,19-docosatrienoylcarnitine [mitochondria] + L-carnitine [cytosol] | several | - | SLC22A1 or SLC25A20 or SLC22A4 | -
carnitine O-acetyltransferase (13,16,19-docosatrienoyl-CoA) | 13,16,19-docosatrienoyl-CoA + L-carnitine <=> 13,16,19-docosatrienoylcarnitine + CoA | mitochondria | 2.3.1.7 | CPT2 | -
transport of 10,13,16,19-docosatetraenoylcarnitine (cytosol to mitochondria) and L-carnitine (mitochondria to cytosol) | 10,13,16,19-docosatetraenoylcarnitine [cytosol] + L-carnitine [mitochondria] <=> 10,13,16,19-docosatetraenoylcarnitine [mitochondria] + L-carnitine [cytosol] | several | - | SLC22A1 or SLC25A20 or SLC22A4 | -
carnitine O-acetyltransferase (10,13,16,19-docosatetraenoyl-CoA) | 10,13,16,19-docosatetraenoyl-CoA + L-carnitine <=> 10,13,16,19-docosatetraenoylcarnitine + CoA | mitochondria | 2.3.1.7 | CPT2 | -
transport of L-carnitine (cytosol to mitochondria) and linoleic-carnitine (mitochondria to cytosol) | L-carnitine [cytosol] + linoleic-carnitine [mitochondria] <=> L-carnitine [mitochondria] + linoleic-carnitine [cytosol] | several | - | SLC22A9 or SLC22A1 or SLC25A20 or SLC22A4 | -
transport of gamma-linolenoylcarnitine (mitochondria to cytosol) and L-carnitine (cytosol to mitochondria) | gamma-linolenoylcarnitine [mitochondria] + L-carnitine [cytosol] <=> gamma-linolenoylcarnitine [cytosol] + L-carnitine [mitochondria] | several | - | SLC25A20 or SLC22A4 | -
carnitine O-acetyltransferase (gamma-linolenoylcarnitine) | CoA + gamma-linolenoylcarnitine <=> gamma-linolenoyl-CoA + L-carnitine | mitochondria | 2.3.1.7 | CPT2 | -
transport of eicosatrienoylcarnitine (mitochondria to cytosol) and L-carnitine (cytosol to mitochondria) | eicosatrienoylcarnitine [mitochondria] + L-carnitine [cytosol] <=> eicosatrienoylcarnitine [cytosol] + L-carnitine [mitochondria] | several | - | SLC22A1 or SLC25A20 or SLC22A4 | -
carnitine O-acetyltransferase (eicosatrienoylcarnitine) | CoA + eicosatrienoylcarnitine <=> dihomo-gamma-linolenoyl-CoA + L-carnitine | mitochondria | 2.3.1.7 | CPT2 | -
transport of arachidonyl-carnitine (mitochondria to cytosol) and L-carnitine (cytosol to mitochondria) | arachidonyl-carnitine [mitochondria] + L-carnitine [cytosol] <=> arachidonyl-carnitine [cytosol] + L-carnitine [mitochondria] | several | - | SLC22A1 or SLC25A20 or SLC22A4 | -
palmitoyl-CoA:L-carnitine O-palmitoyltransferase | arachidonyl-carnitine + CoA <=> arachidonoyl-CoA + L-carnitine | mitochondria | 2.3.1.7 | CPT2 | -
transport of docosatetraenoylcarnitine (mitochondria to cytosol) and L-carnitine (cytosol to mitochondria) | L-carnitine [cytosol] + docosatetraenoylcarnitine [mitochondria] <=> L-carnitine [mitochondria] + docosatetraenoylcarnitine [cytosol] | several | - | SLC25A20 or SLC22A4 | -
carnitine O-acetyltransferase ((7Z,10Z,13Z,16Z)-docosatetraenoyl-CoA) | (7Z,10Z,13Z,16Z)-docosatetraenoyl-CoA + L-carnitine <=> CoA + docosatetraenoylcarnitine | mitochondria | 2.3.1.7 | CPT2 | -
transport of (4Z,7Z,10Z,13Z,16Z)-docosapentaenoylcarnitine (cytosol to mitochondria) and L-carnitine (mitochondria to cytosol) | (4Z,7Z,10Z,13Z,16Z)-docosapentaenoylcarnitine [cytosol] + L-carnitine [mitochondria] <=> (4Z,7Z,10Z,13Z,16Z)-docosapentaenoylcarnitine [mitochondria] + L-carnitine [cytosol] | several | - | SLC22A1 or SLC25A20 or SLC22A4 | -
carnitine O-acetyltransferase ((4Z,7Z,10Z,13Z,16Z)-docosapentaenoyl-CoA) | (4Z,7Z,10Z,13Z,16Z)-docosapentaenoyl-CoA + L-carnitine <=> (4Z,7Z,10Z,13Z,16Z)-docosapentaenoylcarnitine + CoA | mitochondria | 2.3.1.7 | CPT2 | -
transport of eicosadienoylcarnitine (mitochondria to cytosol) and L-carnitine (cytosol to mitochondria) | eicosadienoylcarnitine [mitochondria] + L-carnitine [cytosol] <=> eicosadienoylcarnitine [cytosol] + L-carnitine [mitochondria] | several | - | SLC22A1 or SLC25A20 or SLC22A4 | -
carnitine O-acetyltransferase ((11Z,14Z)-eicosadienoyl-CoA) | (11Z,14Z)-eicosadienoyl-CoA + L-carnitine <=> CoA + eicosadienoylcarnitine | mitochondria | 2.3.1.7 | CPT2 | -
transport of (13Z,16Z)-docosadienoylcarnitine (cytosol to mitochondria) and L-carnitine (mitochondria to cytosol) | (13Z,16Z)-docosadienoylcarnitine [cytosol] + L-carnitine [mitochondria] <=> (13Z,16Z)-docosadienoylcarnitine [mitochondria] + L-carnitine [cytosol] | several | - | SLC22A9 or SLC22A1 or SLC25A20 or SLC22A4 | -
carnitine O-acetyltransferase ((13Z,16Z)-docosadienoyl-CoA) | (13Z,16Z)-docosadienoyl-CoA + L-carnitine <=> (13Z,16Z)-docosadienoylcarnitine + CoA | mitochondria | 2.3.1.7 | CPT2 | -
transport of 10,13,16-docosatrienoylcarnitine (cytosol to mitochondria) and L-carnitine (mitochondria to cytosol) | 10,13,16-docosatrienoylcarnitine [cytosol] + L-carnitine [mitochondria] <=> 10,13,16-docosatrienoylcarnitine [mitochondria] + L-carnitine [cytosol] | several | - | SLC22A9 or SLC22A1 or SLC25A20 or SLC22A4 | -
carnitine O-acetyltransferase (10,13,16-docosatrienoyl-CoA) | 10,13,16-docosatrienoyl-CoA + L-carnitine <=> 10,13,16-docosatrienoylcarnitine + CoA | mitochondria | 2.3.1.7 | CPT2 | -
transport of 4,8-dimethylnonanoylcarnitine (cytosol to mitochondria) and L-carnitine (mitochondria to cytosol) | 4,8-dimethylnonanoylcarnitine [cytosol] + L-carnitine [mitochondria] <=> 4,8-dimethylnonanoylcarnitine [mitochondria] + L-carnitine [cytosol] | several | - | - | -
4(R),8-dimethyl-nonanoyl-CoA to 4,8-dimethylnonanoylcarnitine conversion | 4(R),8-dimethyl-nonanoyl-CoA + L-carnitine <=> 4,8-dimethylnonanoylcarnitine + CoA | mitochondria | - | - | -
transport of 2,6-dimethylheptanoyl-carnitine (cytosol to mitochondria) and L-carnitine (mitochondria to cytosol) | 2,6-dimethylheptanoyl-carnitine [cytosol] + L-carnitine [mitochondria] <=> 2,6-dimethylheptanoyl-carnitine [mitochondria] + L-carnitine [cytosol] | several | - | - | -
2(S),6-dimethyl-heptanoyl-CoA to 2,6-dimethylheptanoyl-carnitine conversion | 2(S),6-dimethyl-heptanoyl-CoA + L-carnitine <=> 2,6-dimethylheptanoyl-carnitine + CoA | mitochondria | - | - | -
carnitine O-acetyltransferase (linoleic-carnitine) | CoA + linoleic-carnitine => L-carnitine + linoleoyl-CoA | mitochondria | 2.3.1.7 | CPT2 | -

Genes: SLC25A20, CRAT, CROT, SLC22A1, SLC22A4, CPT2, SLC22A9

Subsystem: Carnitine shuttle (mitochondrial)